A pathway in Danio rerio.

Interactions:
- DNA damage checkpoint leads to atr (dashed line)
- DNA damage checkpoint leads to wu:fa96e12 (prkdc) (dashed line)
- wu:fa96e12 (prkdc) leads to tp53
- tp53 leads to CDKN1A
- tp53 leads to GADD45A (gadd45ab)
- tp53 leads to ywhag1
- CDKN1A inhibits (ccne2, ccne (ccne1))
- GADD45A (gadd45ab) inhibits (ccnb2, zgc:153369 (ccnb3), ccnb1)
- ARF inhibits mdm2
- mdm2 inhibits rb1
- mdm2 inhibits tp53
- Growth Factor leads to MAPK; pathway; signaling (dashed line)
- MAPK; pathway; signaling leads to (cdk6, cdk4) (dashed line)
- (cdk6, cdk4) inhibits rb1
- (cdk6, cdk4) inhibits rbl1
- rb1 -- abl1
- rb1 inhibits E2F
- rbl1 inhibits E2F
- Growth Factor withdrawal leads to gsk3b (gsk3ba) (dashed line)
- gsk3b (gsk3ba) inhibits (ccnd2a, CCND3)
- ep300a leads to tp53
- TGFB1 (tgfb1a) leads to (smad3b, LOC559111 (smad4a)) (dashed line)
- (atm, atr) leads to tp53 (PMID 9733515)
- atm leads to chek1
- (kitlgb, skp2, kitlga) leads to cdkn1b (cdkn1bb)
- (kitlgb, skp2, kitlga) leads to CDKN1A
- cdkn1b (cdkn1bb) inhibits (ccnd2a, CCND3)
- cdkn1b (cdkn1bb) inhibits (ccne2, ccne (ccne1))
- MPEG1 (mpeg1.1) leads to bub1bb
- LOC559111 (smad4a) leads to cdkn2a/b
- LOC559111 (smad4a) leads to cdkn1b (cdkn1bb)
- cdkn2a/b inhibits (ccnd2a, CCND3)
- (chek2, chek1) leads to tp53
- (chek2, chek1) inhibits cdc25b
- (chek2, chek1) inhibits (cdc25 (cdc25b), CDC25C)
- cdc25b leads to (cdk6, cdk4)
- cdc25b leads to cdk2
- cdc25b leads to cdc2 (cdk1)
- cdk2 leads to zgc:174506 (cdc6) (dashed line)
- cdk2 inhibits rb1
- zgc:174506 (cdc6) leads to ORC
- ORC -- MCM
- ORC leads to DNA
- cdc2 (cdk1) leads to rb1
- (cdc25 (cdc25b), CDC25C) leads to cdc2 (cdk1)
- cdc2 (cdk1) leads to plk1
- plk1 leads to (cdc25 (cdc25b), CDC25C)
- (mad2l1, mad1l1, mad2l2) inhibits (cdc20, APC/C)
- (cdc20, APC/C) leads to (PTTG3, pttg1, PTTG2)
- (cdc20, APC/C) leads to (CDH1, APC/C) (dashed line)
- (PTTG3, pttg1, PTTG2) inhibits espl1
- espl1 inhibits smc1a
- (CDH1, APC/C) leads to cdc2 (cdk1)
- ywhag2 inhibits (ccnb2, zgc:153369 (ccnb3), ccnb1)
- pcna inhibits (ccnd2a, CCND3)
- 14-3-3 -- (cdc25 (cdc25b), CDC25C)
- (kitlgb, skp2, kitlga) leads to (ccne2, ccne (ccne1))
- cdc45l leads to MCM
- wee1 inhibits cdc2 (cdk1)
- zgc:163016 (pkmyt1) inhibits cdc2 (cdk1)
- zgc:163016 (pkmyt1) inhibits plk1
- HDAC -- rb1
- (E2F, tfdp1a) leads to DNA
- DNA leads to (ccne2, ccne (ccne1))
- DNA leads to S-phase proteins (dashed line)
- (ASK, zgc:101602 (cdc7)) leads to MCM
- tbc1d8 inhibits MEN (ell)
- MEN (ell) leads to (DKEY-168J9.1 (cdc14ab), cdc14b)
- (DKEY-168J9.1 (cdc14ab), cdc14b) leads to (CDH1, APC/C)

Also drawn, without a connecting line: (ccna2, ccna1); MCM (Mini-Chromosome Maintenance) complex (mcm7, mcm6, mcm4, mcm2, mcm5, mcm3); (ccnh, cdk2); ORC (Origin Recognition complex) (zgc:85772 (orc4), orc3, orc1, orc5, orc2, orc6l); Transcription Factor E2F (UBE2F, e2f3, rbl1, e2f1, e2f4, e2f2, si:ch211-195d17.2 (e2f6), e2f5); Histone Deacetylases (hdac4, HDAC7A, hdac8, hdac1, LOC557486 (hdac5), hdac6, hdac3, HDAC2); GeneProduct

Genes and proteins (89): pttg1, cdkn2, ywhag1, cdk6, ccna2, cdc20, mpeg1.1, ccne2, cdc25b, orc4, rb1, tbc1d8, hdac4, ccnd2a, prkdc, smc1a, ep300a, orc3, bub3, chek2, hdac7a, ell, mdm2, mcm7, cdc14ab, hdac8, ccnh, espl1, hdac1, cdkn1bb, rbl1, mad2l1, ccnb2, cdk2, hdac5, ube2f, bub1bb, orc1, hdac6, mad1l1, smad3b, cdc45, ccne1, ccnb3, tfdp1a, e2f3, wee1, cdh1, ccnd3, tgfb1a, cdk4, kitlgb, tp53, atm, abl1, cdc6, skp2, ccna1, smad4a, ccnb1, cdkn1a, e2f1, atr, e2f4, hdac3, mcm6, chek1, mcm4, bub1, orc5, pkmyt1, mcm2, mad2l2, e2f2, cdk1, plk1, orc2, mcm5, gsk3ba, gadd45ab, orc6, mcm3, cdc7, cdc14b, e2f6, pcna, e2f5, kitlga, ywhag2

This is the pathway: Cell cycle
Danio rerio pathway, WikiPathways WP1393
This pathway was inferred from Homo sapiens pathway WP179(r30295)] with a 68% conversion rate.
Classified as: cell cycle pathway

(From http://en.wikipedia.org/wiki/Cell_cycle) The cell cycle is the series of events that takes place in a cell leading to its division and duplication (replication). Regulation of the cell cycle involves processes crucial to the survival of a cell, including the detection and repair of genetic damage as well as the prevention of uncontrolled cell division. Two key classes of regulatory molecules, cyclins and cyclin-dependent kinases (CDKs), determine a cell's progress through the cell cycle.

Adapted from: http://www.genome.ad.jp/kegg/pathway/hsa/hsa04110.html

Diagram labels: Condensin; Separin; Apoptosis; Securin; p16,15,18,19; p27,57; p21; Ubiquitin; mediated; proteolysis; R-point; (Start)
Notes on components:
- PTTG3: PTTG3; pituitary tumor-transforming
- pttg1: PTTG1; pituitary tumor-transforming
- ywhag1: YWHAG; tyrosine 3-monooxygenase/tryptophan 5-monooxygenase activation protein gamma polypeptid
- cdk6: CDK6; cyclin-dependent kinase 6 [EC:2.7.1.-]
- ccna2: CCNA2; cyclin A2
- cdc20: CDC20; CDC20 cell division cycle 20 homolog (S. cerevisiae
- ccne2: CCNE2; cyclin E
- cdc25 (cdc25b): CDC25B; cell division cycle 25B [EC:3.1.3.48]
- zgc:85772 (orc4): ORC4L; origin recognition complex subunit 4-like (yeast)
- rb1: RB1; retinoblastoma 1 (including osteosarcoma)
- hdac4: HDAC4; histone deacetylase 4
- ccnd2a: CCND2; cyclin D2
- wu:fa96e12 (prkdc): PRKDC; protein kinase DNA-activated catalytic polypeptide [EC:2.7.1.37]
- smc1a: SMC1L1; SMC1 structural maintenance of chromosomes 1-like 1 (yeast
- ep300a: EP300; E1A binding protein p300
- orc3: ORC3L; origin recognition complex subunit 3-like (yeast)
- bub3: BUB3; BUB3 budding uninhibited by benzimidazoles 3 homolog (yeast)
- chek2: CHEK2; CHK2 checkpoint homolog (S. pombe) [EC:2.7.1.-]
- HDAC7A: HDAC7A; histone deacetylase 7
- mdm2: MDM2; Mdm2 transformed 3T3 cell double minute 2 p53 binding protein (mouse)
- mcm7: MCM7; MCM7 minichromosome maintenance deficient 7 (S. cerevisiae)
- DKEY-168J9.1 (cdc14ab): CDC14A; CDC14 cell division cycle 14 homolog A (S. cerevisiae
- hdac8: HDAC8; histone deacetylase
- ccnh: CCNH; cyclin H
- 14-3-3: What is this supposed to represent?
- espl1: ESPL1; extra spindle poles like 1 (S. cerevisiae
- hdac1: HDAC1; histone deacetylase 1
- cdkn1b (cdkn1bb): CDKN1A; cyclin-dependent kinase inhibitor 1A (p21 Cip1)
- mad2l1: MAD2L1; MAD2 mitotic arrest deficient-like 1 (yeast)
- ccnb2: CCNB2; cyclin B2
- cdk2: CDK2; cyclin-dependent kinase 2 [EC:2.7.1.-]
- LOC557486 (hdac5): HDAC5; histone deacetylase 5
- UBE2F: UBE2F; ubiquitin-conjugating enzyme E2F (UBC6 homolog C. elegans
- bub1bb: BUB1B; BUB1 budding uninhibited by benzimidazoles 1 homolog beta (yeast) [EC:2.7.1.-]
- orc1: ORC1L; origin recognition complex subunit 1-like (yeast)
- hdac6: HDAC6; histone deacetylase 6
- mad1l1: MAD1L1; MAD1 mitotic arrest deficient-like 1 (yeast
- PTTG2: PTTG2; pituitary tumor-transforming
- smad3b: MADH3; MAD mothers against decapentaplegic homolog 3 (Drosophila)
- cdc45l: CDC45L; CDC45 cell division cycle 45-like (S. cerevisiae)
- ccne (ccne1): CCNE1; cyclin E
- zgc:153369 (ccnb3): CCNB3; cyclin B
- tfdp1a: TFDP1; transcription factor Dp-1
- e2f3: E2F3; E2F transcription factor 3
- wee1: WEE1; WEE1+ homolog (S. pombe) [EC:2.7.1.112]
- CCND3: CCND3; cyclin D3
- rbl1: RBL1; retinoblastoma-like 1 (p107)
- cdk4: CDK4; cyclin-dependent kinase 4 [EC:2.7.1.-]
- CDC25C: CDC25C; cell division cycle 25C [EC:3.1.3.48]
- cdc25b: CDC25A; cell division cycle 25A [EC:3.1.3.48]
- cdc25b: cdc25b is zebrafish ortholog of human CDC25A
- atm: ATM; ataxia telangiectasia mutated (includes complementation groups A C and D) [EC:2.7.1.37]
- abl1: ABL1; v-abl Abelson murine leukemia viral oncogene homolog 1 [EC:2.7.1.112
- zgc:174506 (cdc6): CDC6; CDC6 cell division cycle 6 homolog (S. cerevisiae
- skp2: SKP2; S-phase kinase-associated protein 2 (p45
- ccna1: CCNA1; cyclin A1
- LOC559111 (smad4a): MADH4; MAD mothers against decapentaplegic homolog 4 (Drosophila)
- ccnb1: CCNB1; cyclin B1
- e2f1: E2F1; E2F transcription factor 1
- APC/C: Anaphase promoting complex
- atr: ATR; ataxia telangiectasia and Rad3 related
- e2f4: E2F4; E2F transcription factor 4 p107/p130-binding
- hdac3: HDAC3; histone deacetylase 3
- mcm6: MCM6; MCM6 minichromosome maintenance deficient 6 (MIS5 homolog S. pombe) (S. cerevisiae)
- chek1: CHEK1; CHK1 checkpoint homolog (S. pombe) [EC:2.7.1.-]
- HDAC2: HDAC2; histone deacetylase 2
- mcm4: MCM4; MCM4 minichromosome maintenance deficient 4 (S. cerevisiae
- bub1: BUB1; BUB1 budding uninhibited by benzimidazoles 1 homolog (yeast) [EC:2.7.1.-]
- orc5: ORC5L; origin recognition complex subunit 5-like (yeast)
- zgc:163016 (pkmyt1): PKMYT1; membrane-associated tyrosine- and threonine-specific cdc2-inhibitory kinas
- mcm2: MCM2; MCM2 minichromosome maintenance deficient 2 mitotin (S. cerevisiae
- mad2l2: MAD2L2; MAD2 mitotic arrest deficient-like 2 (yeast)
- e2f2: E2F2; E2F transcription factor 2
- cdc2 (cdk1): CDC2; cell division cycle 2 G1 to S and G2 to M [EC:2.7.1.-
- plk1: PLK; polo-like kinase (Drosophila) [EC:2.7.1.-]
- orc2: ORC2L; origin recognition complex subunit 2-like (yeast)
- mcm5: MCM5; MCM5 minichromosome maintenance deficient 5 cell division cycle 46 (S. cerevisiae)
- ASK: ASK; activator of S phase kinas
- gsk3b (gsk3ba): GSK3B; glycogen synthase kinase 3 beta [EC:2.7.1.37]
- orc6l: ORC6L; origin recognition complex subunit 6-like (yeast)
- mcm3: MCM3; MCM3 minichromosome maintenance deficient 3 (S. cerevisiae)
- zgc:101602 (cdc7): CDC7L1; CDC7 cell division cycle 7-like 1 (S. cerevisiae) [EC:2.7.1.-]
- cdc14b: CDC14B; CDC14 cell division cycle 14 homolog B (S. cerevisiae
- si:ch211-195d17.2 (e2f6): E2F6; E2F transcription factor 6
- pcna: PCNA; proliferating cell nuclear antigen
- e2f5: E2F5; E2F transcription factor 5 p130-binding
- ywhag2: YWHAG; tyrosine 3-monooxygenase/tryptophan 5-monooxygenase activation protein gamma polypeptid
References:
- Canman CE et al. (1998) Activation of the ATM kinase by ionizing radiation and phosphorylation of p53. Science. PMID 9733515